Ortholog: BRISC complex subunit Abro1
KEGG ortholog K20799
Symbol: FAM175B, ABRO1

Functional classification:
- KEGG Orthology (KO) > Brite Hierarchies > Protein families: genetic information processing > Ubiquitin system
- KEGG Orthology (KO) > Brite Hierarchies > Protein families: genetic information processing > Chromosome and associated proteins
- Ubiquitin system > Deubiquitinating enzyme (DUB) > Ubiquitin-specific proteases (UBPs) > BRISC complex
- Chromosome and associated proteins > Eukaryotic type > Centrosome formation proteins > Microtubules and associated factors > BRISC complex

Genes in model organisms:
- Homo sapiens (human): ABRAXAS2
- Mus musculus (house mouse): Abraxas2
- Arabidopsis thaliana (thale cress): AT3G08780
- Rattus norvegicus (rat): Abraxas2
- Danio rerio (zebrafish): abraxas2
- Oryza sativa japonica (Japanese rice): 4336170, 4343494

Cross-references:
- GO: 0031593

References:
- Cooper EM et al. K63-specific deubiquitination by two JAMM/MPN+ complexes: BRISC-associated Brcc36 and proteasomal Poh1. EMBO J 28:621-31 (2009) doi:10.1038/emboj.2009.27
